16S rRNA (cytosine(1402)-N(4))-methyltransferase
Rhea reaction RHEA:42928 (part 2 of 4)

- Clostridium botulinum (strain ATCC 19397 / Type A): rsmH, Ribosomal RNA small subunit methyltransferase H (A7FTX8; by sequence model)
- Clostridium botulinum (strain Alaska E43 / Type E3): rsmH, Ribosomal RNA small subunit methyltransferase H (B2V4W0; by sequence model)
- Clostridium botulinum (strain Eklund 17B / Type B): rsmH, Ribosomal RNA small subunit methyltransferase H (B2TS30; by sequence model)
- Clostridium botulinum (strain Hall / ATCC 3502 / NCTC 13319 / Type A): rsmH, Ribosomal RNA small subunit methyltransferase H (A5I1T3; by sequence model)
- Clostridium botulinum (strain Kyoto / Type A2): rsmH, Ribosomal RNA small subunit methyltransferase H (C1FME6; by sequence model)
- Clostridium botulinum (strain Langeland / NCTC 10281 / Type F): rsmH, Ribosomal RNA small subunit methyltransferase H (A7GDE2; by sequence model)
- Clostridium botulinum (strain Loch Maree / Type A3): rsmH, Ribosomal RNA small subunit methyltransferase H (B1L164; by sequence model)
- Clostridium botulinum (strain Okra / Type B1): rsmH, Ribosomal RNA small subunit methyltransferase H (B1IKR0; by sequence model)
- Clostridium kluyveri (strain NBRC 12016): rsmH, Ribosomal RNA small subunit methyltransferase H (B9E0V5; by sequence model)
- Clostridium novyi (strain NT): rsmH, Ribosomal RNA small subunit methyltransferase H (A0Q055; by sequence model)
- Clostridium perfringens (strain 13 / Type A): rsmH, Ribosomal RNA small subunit methyltransferase H (Q8XJ96; by sequence model)
- Clostridium perfringens (strain ATCC 13124 / DSM 756 / JCM 1290 / NCIMB 6125 / NCTC 8237 / Type A): rsmH, Ribosomal RNA small subunit methyltransferase H (Q0TP92; by sequence model)
- Clostridium perfringens (strain SM101 / Type A): rsmH, Ribosomal RNA small subunit methyltransferase H (Q0SRV9; by sequence model)
- Clostridium tetani (strain Massachusetts / E88): rsmH, Ribosomal RNA small subunit methyltransferase H (Q894B4; by sequence model)
- Colwellia psychrerythraea (strain 34H / ATCC BAA-681) (Vibrio psychroerythus): rsmH, Ribosomal RNA small subunit methyltransferase H (Q47VQ1; by sequence model)
- Coprothermobacter proteolyticus (strain ATCC 35245 / DSM 5265 / OCM 4 / BT): rsmH, Ribosomal RNA small subunit methyltransferase H (B5Y8C1; by sequence model)
- Corynebacterium aurimucosum (strain ATCC 700975 / DSM 44827 / CIP 107346 / CN-1) (Corynebacterium nigricans): rsmH, Ribosomal RNA small subunit methyltransferase H (C3PHG4; by sequence model)
- Corynebacterium diphtheriae (strain ATCC 700971 / NCTC 13129 / Biotype gravis): rsmH, Ribosomal RNA small subunit methyltransferase H (P60395; by sequence model)
- Corynebacterium efficiens (strain DSM 44549 / YS-314 / AJ 12310 / JCM 11189 / NBRC 100395): rsmH, Ribosomal RNA small subunit methyltransferase H (Q8FNT2; by sequence model)
- Corynebacterium glutamicum (strain ATCC 13032 / DSM 20300 / JCM 1318 / BCRC 11384 / CCUG 27702 / LMG 3730 / NBRC 12168 / NCIMB 10025 / NRRL B-2784 / 534): rsmH, Ribosomal RNA small subunit methyltransferase H (Q8NNM7; by sequence model)
- Corynebacterium glutamicum (strain R): rsmH, Ribosomal RNA small subunit methyltransferase H (A4QFN1; by sequence model)
- Corynebacterium jeikeium (strain K411): rsmH, Ribosomal RNA small subunit methyltransferase H (Q4JWA3; by sequence model)
- Corynebacterium kroppenstedtii (strain DSM 44385 / JCM 11950 / CIP 105744 / CCUG 35717): rsmH, Ribosomal RNA small subunit methyltransferase H (C4LI42; by sequence model)
- Corynebacterium urealyticum (strain ATCC 43042 / DSM 7109): rsmH, Ribosomal RNA small subunit methyltransferase H (B1VHD2; by sequence model)
- Coxiella burnetii (strain CbuG_Q212) (Coxiella burnetii (strain Q212)): rsmH, Ribosomal RNA small subunit methyltransferase H (B6J2R7; by sequence model)
- Coxiella burnetii (strain CbuK_Q154) (Coxiella burnetii (strain Q154)): rsmH, Ribosomal RNA small subunit methyltransferase H (B6J5L7; by sequence model)
- Coxiella burnetii (strain Dugway 5J108-111): rsmH, Ribosomal RNA small subunit methyltransferase H (A9KET2; by sequence model)
- Coxiella burnetii (strain RSA 331 / Henzerling II): rsmH, Ribosomal RNA small subunit methyltransferase H (A9NA25; by sequence model)
- Coxiella burnetii (strain RSA 493 / Nine Mile phase I): rsmH, Ribosomal RNA small subunit methyltransferase H (Q83F35; by sequence model)
- Crocosphaera subtropica (strain ATCC 51142 / BH68) (Cyanothece sp. (strain ATCC 51142)): rsmH, Ribosomal RNA small subunit methyltransferase H (B1WZ70; by sequence model)
- Cronobacter sakazakii (strain ATCC BAA-894) (Enterobacter sakazakii): rsmH, Ribosomal RNA small subunit methyltransferase H (A7MIE1; by sequence model)
- Cupriavidus metallidurans (strain ATCC 43123 / DSM 2839 / NBRC 102507 / CH34) (Ralstonia metallidurans): rsmH, Ribosomal RNA small subunit methyltransferase H (Q1LIL8; by sequence model)
- Cupriavidus necator (strain ATCC 17699 / DSM 428 / KCTC 22496 / NCIMB 10442 / H16 / Stanier 337) (Ralstonia eutropha): rsmH, Ribosomal RNA small subunit methyltransferase H (Q0K6L6; by sequence model)
- Cupriavidus pinatubonensis (strain JMP 134 / LMG 1197) (Cupriavidus necator (strain JMP 134)): rsmH, Ribosomal RNA small subunit methyltransferase H (Q46WY6; by sequence model)
- Cupriavidus taiwanensis (strain DSM 17343 / BCRC 17206 / CCUG 44338 / CIP 107171 / LMG 19424 / R1) (Ralstonia taiwanensis (strain LMG 19424)): rsmH, Ribosomal RNA small subunit methyltransferase H (B3R6W7; by sequence model)
- Cutibacterium acnes (strain DSM 16379 / KPA171202) (Propionibacterium acnes): rsmH, Ribosomal RNA small subunit methyltransferase H (Q6A9R0; by sequence model)
- Cyanothece sp. (strain PCC 7425 / ATCC 29141): rsmH, Ribosomal RNA small subunit methyltransferase H (B8HTI9; by sequence model)
- Cytophaga hutchinsonii (strain ATCC 33406 / DSM 1761 / CIP 103989 / NBRC 15051 / NCIMB 9469 / D465): rsmH, Ribosomal RNA small subunit methyltransferase H (Q11RG6; by sequence model)
- Dechloromonas aromatica (strain RCB): rsmH, Ribosomal RNA small subunit methyltransferase H (Q47A96; by sequence model)
- Dehalococcoides mccartyi (strain ATCC BAA-2100 / JCM 16839 / KCTC 5957 / BAV1): rsmH, Ribosomal RNA small subunit methyltransferase H (A5FSB7; by sequence model)
- Dehalococcoides mccartyi (strain ATCC BAA-2266 / KCTC 15142 / 195) (Dehalococcoides ethenogenes (strain 195)): rsmH, Ribosomal RNA small subunit methyltransferase H (Q3Z9L1; by sequence model)
- Dehalococcoides mccartyi (strain CBDB1): rsmH, Ribosomal RNA small subunit methyltransferase H (Q3ZZA4; by sequence model)
- Deinococcus deserti (strain DSM 17065 / CIP 109153 / LMG 22923 / VCD115): rsmH, Ribosomal RNA small subunit methyltransferase H (C1D1L8; by sequence model)
- Deinococcus geothermalis (strain DSM 11300 / CIP 105573 / AG-3a): rsmH, Ribosomal RNA small subunit methyltransferase H (Q1J0B6; by sequence model)
- Deinococcus radiodurans (strain ATCC 13939 / DSM 20539 / JCM 16871 / CCUG 27074 / LMG 4051 / NBRC 15346 / NCIMB 9279 / VKM B-1422 / R1): rsmH, Ribosomal RNA small subunit methyltransferase H (Q9RT99; by sequence model)
- Delftia acidovorans (strain DSM 14801 / SPH-1): rsmH, Ribosomal RNA small subunit methyltransferase H (A9BUJ8; by sequence model)
- Desulfatibacillum aliphaticivorans: rsmH, Ribosomal RNA small subunit methyltransferase H (B8FBS6; by sequence model)
- Desulfitobacterium hafniense (strain DSM 10664 / DCB-2): rsmH, Ribosomal RNA small subunit methyltransferase H (B8FT64; by sequence model)
- Desulfitobacterium hafniense (strain Y51): rsmH, Ribosomal RNA small subunit methyltransferase H (Q24TD8; by sequence model)
- Desulforamulus reducens (strain ATCC BAA-1160 / DSM 100696 / MI-1) (Desulfotomaculum reducens): rsmH, Ribosomal RNA small subunit methyltransferase H (A4J2A3; by sequence model)
- Desulforapulum autotrophicum (strain ATCC 43914 / DSM 3382 / VKM B-1955 / HRM2) (Desulfobacterium autotrophicum): rsmH, Ribosomal RNA small subunit methyltransferase H (C0Q8N5; by sequence model)
- Desulforudis audaxviator (strain MP104C): rsmH, Ribosomal RNA small subunit methyltransferase H (B1I4D9; by sequence model)
- Desulfosudis oleivorans (strain DSM 6200 / JCM 39069 / Hxd3) (Desulfococcus oleovorans): rsmH, Ribosomal RNA small subunit methyltransferase H (A8ZXX1; by sequence model)
- Desulfotalea psychrophila (strain LSv54 / DSM 12343): rsmH, Ribosomal RNA small subunit methyltransferase H (Q6AJ47; by sequence model)
- Desulfovibrio desulfuricans (strain ATCC 27774 / DSM 6949 / MB): rsmH, Ribosomal RNA small subunit methyltransferase H (B8IZT3; by sequence model)
- Dichelobacter nodosus (strain VCS1703A): rsmH, Ribosomal RNA small subunit methyltransferase H (A5EY11; by sequence model)
- Dickeya chrysanthemi (strain Ech1591) (Dickeya zeae (strain Ech1591)): rsmH, Ribosomal RNA small subunit methyltransferase H (C6CJW6; by sequence model)
- Dictyoglomus thermophilum (strain ATCC 35947 / DSM 3960 / H-6-12): rsmH, Ribosomal RNA small subunit methyltransferase H (B5YEM1; by sequence model)
- Dictyoglomus turgidum (strain DSM 6724 / Z-1310): rsmH, Ribosomal RNA small subunit methyltransferase H (B8E088; by sequence model)
- Dinoroseobacter shibae (strain DSM 16493 / NCIMB 14021 / DFL 12): rsmH, Ribosomal RNA small subunit methyltransferase H (A8LSB5; by sequence model)
- Ectopseudomonas mendocina (strain ymp) (Pseudomonas mendocina): rsmH, Ribosomal RNA small subunit methyltransferase H (A4XQR6; by sequence model)
- Edwardsiella ictaluri (strain 93-146): rsmH, Ribosomal RNA small subunit methyltransferase H (C5B9E8; by sequence model)
- Ehrlichia canis (strain Jake): rsmH, Ribosomal RNA small subunit methyltransferase H (Q3YRX7; by sequence model)
- Ehrlichia chaffeensis (strain ATCC CRL-10679 / Arkansas): rsmH, Ribosomal RNA small subunit methyltransferase H (Q2GGS8; by sequence model)
- Ehrlichia ruminantium (strain Gardel): rsmH, Ribosomal RNA small subunit methyltransferase H (Q5FH93; by sequence model)
- Ehrlichia ruminantium (strain Welgevonden): rsmH, Ribosomal RNA small subunit methyltransferase H (Q5HB44; by sequence model)
- Ehrlichia sennetsu (strain ATCC VR-367 / Miyayama) (Neorickettsia sennetsu): rsmH, Ribosomal RNA small subunit methyltransferase H (Q2GCL1; by sequence model)
- Elusimicrobium minutum (strain Pei191): rsmH, Ribosomal RNA small subunit methyltransferase H (B2KE60; by sequence model)
- Endomicrobium trichonymphae: rsmH, Ribosomal RNA small subunit methyltransferase H (B1GZH8; by sequence model)
- Enterobacter sp. (strain 638): rsmH, Ribosomal RNA small subunit methyltransferase H (A4W6I5; by sequence model)
- Enterococcus faecalis (strain ATCC 700802 / V583): rsmH, Ribosomal RNA small subunit methyltransferase H (O07104; by sequence model)
- Enterococcus hirae: rsmH, Ribosomal RNA small subunit methyltransferase H (O07665; by sequence model)
- Erwinia tasmaniensis (strain DSM 17950 / CFBP 7177 / CIP 109463 / NCPPB 4357 / Et1/99): rsmH, Ribosomal RNA small subunit methyltransferase H (B2VD83; by sequence model)
- Erythrobacter litoralis (strain HTCC2594): rsmH, Ribosomal RNA small subunit methyltransferase H (Q2NCZ8; by sequence model)
- Escherichia coli (strain 55989 / EAEC): rsmH, Ribosomal RNA small subunit methyltransferase H (B7LFV2; by sequence model)
- Escherichia coli (strain ATCC 8739 / DSM 1576 / NBRC 3972 / NCIMB 8545 / WDCM 00012 / Crooks): rsmH, Ribosomal RNA small subunit methyltransferase H (B1IR96; by sequence model)
- Escherichia coli (strain B / BL21-DE3): rsmH, Ribosomal RNA small subunit methyltransferase H (C5W331; by sequence model)
- Escherichia coli (strain B / REL606): rsmH, Ribosomal RNA small subunit methyltransferase H (C6UM45; by sequence model)
- Escherichia coli (strain K12 / DH10B): rsmH, Ribosomal RNA small subunit methyltransferase H (B1XC59; by sequence model)
- Escherichia coli (strain K12 / MC4100 / BW2952): rsmH, Ribosomal RNA small subunit methyltransferase H (C4ZQ04; by sequence model)
- Escherichia coli (strain SE11): rsmH, Ribosomal RNA small subunit methyltransferase H (B6HZ59; by sequence model)
- Escherichia coli (strain SMS-3-5 / SECEC): rsmH, Ribosomal RNA small subunit methyltransferase H (B1LG19; by sequence model)
- Escherichia coli (strain UTI89 / UPEC): rsmH, Ribosomal RNA small subunit methyltransferase H (Q1RGB3; by sequence model)
- Escherichia coli O127:H6 (strain E2348/69 / EPEC): rsmH, Ribosomal RNA small subunit methyltransferase H (B7UID2; by sequence model)
- Escherichia coli O139:H28 (strain E24377A / ETEC): rsmH, Ribosomal RNA small subunit methyltransferase H (A7ZHH3; by sequence model)
- Escherichia coli O157:H7: rsmH, Ribosomal RNA small subunit methyltransferase H (P60391; by sequence model)
- Escherichia coli O157:H7 (strain EC4115 / EHEC): rsmH, Ribosomal RNA small subunit methyltransferase H (B5YZB8; by sequence model)
- Escherichia coli O17:K52:H18 (strain UMN026 / ExPEC): rsmH, Ribosomal RNA small subunit methyltransferase H (B7N7V5; by sequence model)
- Escherichia coli O1:K1 / APEC: rsmH, Ribosomal RNA small subunit methyltransferase H (A1A7C7; by sequence model)
- Escherichia coli O45:K1 (strain S88 / ExPEC): rsmH, Ribosomal RNA small subunit methyltransferase H (B7MAK5; by sequence model)
- Escherichia coli O6:H1 (strain CFT073 / ATCC 700928 / UPEC): rsmH, Ribosomal RNA small subunit methyltransferase H (Q8FL68; by sequence model)
- Escherichia coli O6:K15:H31 (strain 536 / UPEC): rsmH, Ribosomal RNA small subunit methyltransferase H (Q0TLQ7; by sequence model)
- Escherichia coli O7:K1 (strain IAI39 / ExPEC): rsmH, Ribosomal RNA small subunit methyltransferase H (B7NHI8; by sequence model)
- Escherichia coli O8 (strain IAI1): rsmH, Ribosomal RNA small subunit methyltransferase H (B7M125; by sequence model)
- Escherichia coli O81 (strain ED1a): rsmH, Ribosomal RNA small subunit methyltransferase H (B7MNU1; by sequence model)
- Escherichia coli O9:H4 (strain HS): rsmH, Ribosomal RNA small subunit methyltransferase H (A7ZW34; by sequence model)
- Escherichia fergusonii (strain ATCC 35469 / DSM 13698 / CCUG 18766 / IAM 14443 / JCM 21226 / LMG 7866 / NBRC 102419 / NCTC 12128 / CDC 0568-73): rsmH, Ribosomal RNA small subunit methyltransferase H (B7LWH0; by sequence model)
- Exiguobacterium artemiae (strain DSM 17290 / CCUG 55495 / CIP 109462 / JCM 13490 / 255-15) (Exiguobacterium sibiricum): rsmH, Ribosomal RNA small subunit methyltransferase H (B1YIU3; by sequence model)
- Exiguobacterium sp. (strain ATCC BAA-1283 / AT1b): rsmH, Ribosomal RNA small subunit methyltransferase H (C4L5T9; by sequence model)
- Fervidobacterium nodosum (strain ATCC 35602 / DSM 5306 / Rt17-B1): rsmH, Ribosomal RNA small subunit methyltransferase H (A7HNY7; by sequence model)
- Finegoldia magna (strain ATCC 29328 / DSM 20472 / WAL 2508) (Peptostreptococcus magnus): rsmH, Ribosomal RNA small subunit methyltransferase H (B0S0Y9; by sequence model)
- Flavobacterium johnsoniae (strain ATCC 17061 / DSM 2064 / JCM 8514 / BCRC 14874 / CCUG 350202 / NBRC 14942 / NCIMB 11054 / UW101) (Cytophaga johnsonae): rsmH, Ribosomal RNA small subunit methyltransferase H (A5FIX6; by sequence model)
- Flavobacterium psychrophilum (strain ATCC 49511 / DSM 21280 / CIP 103535 / JIP02/86): rsmH, Ribosomal RNA small subunit methyltransferase H (A6H1A2; by sequence model)
- Francisella philomiragia subsp. philomiragia (strain ATCC 25017 / CCUG 19701 / FSC 153 / O#319-036): rsmH, Ribosomal RNA small subunit methyltransferase H (B0TZ13; by sequence model)
- Francisella tularensis subsp. holarctica (strain FTNF002-00 / FTA): rsmH, Ribosomal RNA small subunit methyltransferase H (A7NDP7; by sequence model)
- Francisella tularensis subsp. holarctica (strain LVS): rsmH, Ribosomal RNA small subunit methyltransferase H (Q2A265; by sequence model)
- Francisella tularensis subsp. holarctica (strain OSU18): rsmH, Ribosomal RNA small subunit methyltransferase H (Q0BKT7; by sequence model)
- Francisella tularensis subsp. mediasiatica (strain FSC147): rsmH, Ribosomal RNA small subunit methyltransferase H (B2SDL2; by sequence model)
- Francisella tularensis subsp. novicida (strain ATCC 15482 / CCUG 33449 / U112): rsmH, Ribosomal RNA small subunit methyltransferase H (A0Q5I5; by sequence model)
- Francisella tularensis subsp. tularensis (strain FSC 198): rsmH, Ribosomal RNA small subunit methyltransferase H (Q14ID3; by sequence model)
- Francisella tularensis subsp. tularensis (strain SCHU S4 / Schu 4): rsmH, Ribosomal RNA small subunit methyltransferase H (Q5NGY1; by sequence model)
- Francisella tularensis subsp. tularensis (strain WY96-3418): rsmH, Ribosomal RNA small subunit methyltransferase H (A4IZB0; by sequence model)
- Frankia alni (strain DSM 45986 / CECT 9034 / ACN14a): rsmH, Ribosomal RNA small subunit methyltransferase H (Q0RNP9; by sequence model)
- Frankia casuarinae (strain DSM 45818 / CECT 9043 / HFP020203 / CcI3): rsmH, Ribosomal RNA small subunit methyltransferase H (Q2JD58; by sequence model)
- Fusobacterium nucleatum subsp. nucleatum (strain ATCC 25586 / DSM 15643 / BCRC 10681 / CIP 101130 / JCM 8532 / KCTC 2640 / LMG 13131 / VPI 4355): rsmH, Ribosomal RNA small subunit methyltransferase H (Q8R6F5; by sequence model)
- Gemmatimonas aurantiaca (strain DSM 14586 / JCM 11422 / NBRC 100505 / T-27): rsmH, Ribosomal RNA small subunit methyltransferase H (C1A8A2; by sequence model)
- Geobacillus kaustophilus (strain HTA426): rsmH, Ribosomal RNA small subunit methyltransferase H (Q5L0Y4; by sequence model)
- Geobacillus sp. (strain WCH70): rsmH, Ribosomal RNA small subunit methyltransferase H (C5D8L5; by sequence model)
- Geobacillus thermodenitrificans (strain NG80-2): rsmH, Ribosomal RNA small subunit methyltransferase H (A4IM00; by sequence model)
- Geobacter metallireducens (strain ATCC 53774 / DSM 7210 / GS-15): rsmH, Ribosomal RNA small subunit methyltransferase H (Q39YM7; by sequence model)
- Geobacter sp. (strain M21): rsmH, Ribosomal RNA small subunit methyltransferase H (C6DZJ8; by sequence model)
- Geobacter sulfurreducens (strain ATCC 51573 / DSM 12127 / PCA): rsmH, Ribosomal RNA small subunit methyltransferase H (P60396; by sequence model)
- Geotalea daltonii (strain DSM 22248 / JCM 15807 / FRC-32) (Geobacter daltonii): rsmH, Ribosomal RNA small subunit methyltransferase H (B9M164; by sequence model)
- Geotalea uraniireducens (strain Rf4) (Geobacter uraniireducens): rsmH, Ribosomal RNA small subunit methyltransferase H (A5G8K8; by sequence model)
- Gillisella ampelina (strain ATCC BAA-846 / DSM 112012 / S4) (Agrobacterium vitis): rsmH, Ribosomal RNA small subunit methyltransferase H (B9JY62; by sequence model)
- Glaesserella parasuis serovar 5 (strain SH0165) (Haemophilus parasuis): rsmH, Ribosomal RNA small subunit methyltransferase H (B8F3A8; by sequence model)
- Gloeobacter violaceus (strain ATCC 29082 / PCC 7421): rsmH, Ribosomal RNA small subunit methyltransferase H (Q7NCQ1; by sequence model)
- Gloeothece citriformis (strain PCC 7424) (Cyanothece sp. (strain PCC 7424)): rsmH, Ribosomal RNA small subunit methyltransferase H (B7K9F0; by sequence model)
- Gluconacetobacter diazotrophicus (strain ATCC 49037 / DSM 5601 / CCUG 37298 / CIP 103539 / LMG 7603 / PAl5): rsmH, Ribosomal RNA small subunit methyltransferase H (A9H0G9; by sequence model)
- Gluconobacter oxydans (strain 621H) (Gluconobacter suboxydans): rsmH, Ribosomal RNA small subunit methyltransferase H (Q5FUK3; by sequence model)
- Granulibacter bethesdensis (strain ATCC BAA-1260 / CGDNIH1): rsmH, Ribosomal RNA small subunit methyltransferase H (Q0BV17; by sequence model)
- Haemophilus ducreyi (strain 35000HP / ATCC 700724): rsmH, Ribosomal RNA small subunit methyltransferase H (Q7VP62; by sequence model)
- Haemophilus influenzae (strain 86-028NP): rsmH, Ribosomal RNA small subunit methyltransferase H (Q4QLG6; by sequence model)
- Haemophilus influenzae (strain ATCC 51907 / DSM 11121 / KW20 / Rd): rsmH, Ribosomal RNA small subunit methyltransferase H (P45057; by sequence model)
- Haemophilus influenzae (strain PittEE): rsmH, Ribosomal RNA small subunit methyltransferase H (A5UCX6; by sequence model)
- Haemophilus influenzae (strain PittGG): rsmH, Ribosomal RNA small subunit methyltransferase H (A5UIQ3; by sequence model)
- Hahella chejuensis (strain KCTC 2396): rsmH, Ribosomal RNA small subunit methyltransferase H (Q2S9Y4; by sequence model)
- Halalkalibacterium halodurans (strain ATCC BAA-125 / DSM 18197 / FERM 7344 / JCM 9153 / C-125) (Bacillus halodurans): rsmH, Ribosomal RNA small subunit methyltransferase H (Q9K9S0; by sequence model)
- Halorhodospira halophila (strain DSM 244 / SL1) (Ectothiorhodospira halophila (strain DSM 244 / SL1)): rsmH, Ribosomal RNA small subunit methyltransferase H (A1WYV1; by sequence model)
- Halothermothrix orenii (strain H 168 / OCM 544 / DSM 9562): rsmH, Ribosomal RNA small subunit methyltransferase H (B8CWI8; by sequence model)
- Hamiltonella defensa subsp. Acyrthosiphon pisum (strain 5AT): rsmH, Ribosomal RNA small subunit methyltransferase H (C4K744; by sequence model)
- Helicobacter acinonychis (strain Sheeba): rsmH, Ribosomal RNA small subunit methyltransferase H (Q17XC0; by sequence model)
- Helicobacter hepaticus (strain ATCC 51449 / 3B1): rsmH, Ribosomal RNA small subunit methyltransferase H (Q7VGP1; by sequence model)
- Helicobacter pylori (strain ATCC 700392 / 26695) (Campylobacter pylori): rsmH, Ribosomal RNA small subunit methyltransferase H (O25411; by sequence model)
- Helicobacter pylori (strain B38): rsmH, Ribosomal RNA small subunit methyltransferase H (C7BZ94; by sequence model)
- Helicobacter pylori (strain DSM 105292 / G27): rsmH, Ribosomal RNA small subunit methyltransferase H (B5Z772; by sequence model)
- Helicobacter pylori (strain HPAG1): rsmH, Ribosomal RNA small subunit methyltransferase H (Q1CTG3; by sequence model)
- Helicobacter pylori (strain J99 / ATCC 700824) (Campylobacter pylori J99): rsmH, Ribosomal RNA small subunit methyltransferase H (Q9ZLD4; by sequence model)
- Helicobacter pylori (strain P12): rsmH, Ribosomal RNA small subunit methyltransferase H (B6JLU2; by sequence model)
- Helicobacter pylori (strain Shi470): rsmH, Ribosomal RNA small subunit methyltransferase H (B2UTC1; by sequence model)
- Heliobacterium mobile (Heliobacillus mobilis): rsmH, Ribosomal RNA small subunit methyltransferase H (Q8GE08; by sequence model)
- Heliobacterium modesticaldum (strain ATCC 51547 / Ice1): rsmH, Ribosomal RNA small subunit methyltransferase H (B0TGB2; by sequence model)
- Herminiimonas arsenicoxydans: rsmH, Ribosomal RNA small subunit methyltransferase H (A4G8U6; by sequence model)
- Herpetosiphon aurantiacus (strain ATCC 23779 / DSM 785 / 114-95): rsmH, Ribosomal RNA small subunit methyltransferase H (A9B518; by sequence model)
- Histophilus somni (strain 129Pt) (Haemophilus somnus): rsmH, Ribosomal RNA small subunit methyltransferase H (Q0I1E1; by sequence model)
- Histophilus somni (strain 2336) (Haemophilus somnus): rsmH, Ribosomal RNA small subunit methyltransferase H (B0US59; by sequence model)
- Hydrogenobaculum sp. (strain Y04AAS1): rsmH, Ribosomal RNA small subunit methyltransferase H (B4U8T1; by sequence model)
- Hydrogenovibrio crunogenus (strain DSM 25203 / XCL-2) (Thiomicrospira crunogena): rsmH, Ribosomal RNA small subunit methyltransferase H (Q31I68; by sequence model)
- Hyphomonas neptunium (strain ATCC 15444): rsmH, Ribosomal RNA small subunit methyltransferase H (Q0BXT4; by sequence model)
- Idiomarina loihiensis (strain ATCC BAA-735 / DSM 15497 / L2-TR): rsmH, Ribosomal RNA small subunit methyltransferase H (Q5R0L7; by sequence model)
- Jannaschia sp. (strain CCS1): rsmH, Ribosomal RNA small subunit methyltransferase H (Q28NM6; by sequence model)
- Janthinobacterium sp. (strain Marseille) (Minibacterium massiliensis): rsmH, Ribosomal RNA small subunit methyltransferase H (A6T2G6; by sequence model)
- Karelsulcia muelleri (strain GWSS) (Sulcia muelleri): rsmH, Ribosomal RNA small subunit methyltransferase H (A8Z694; by sequence model)
- Kineococcus radiotolerans (strain ATCC BAA-149 / DSM 14245 / SRS30216): rsmH, Ribosomal RNA small subunit methyltransferase H (A6WCY2; by sequence model)
- Klebsiella pneumoniae subsp. pneumoniae (strain ATCC 700721 / MGH 78578): rsmH, Ribosomal RNA small subunit methyltransferase H (A6T4M5; by sequence model)
- Klebsiella variicola (strain 342) (Klebsiella pneumoniae): rsmH, Ribosomal RNA small subunit methyltransferase H (B5Y1V5; by sequence model)
- Kocuria rhizophila (strain ATCC 9341 / DSM 348 / NBRC 103217 / DC2201): rsmH, Ribosomal RNA small subunit methyltransferase H (B2GJQ6; by sequence model)
- Koribacter versatilis (strain Ellin345): rsmH, Ribosomal RNA small subunit methyltransferase H (Q1IKG1; by sequence model)
- Kosmotoga olearia (strain ATCC BAA-1733 / DSM 21960 / TBF 19.5.1): rsmH, Ribosomal RNA small subunit methyltransferase H (C5CGS3; by sequence model)
- Lachnoclostridium phytofermentans (strain ATCC 700394 / DSM 18823 / ISDg) (Clostridium phytofermentans): rsmH2, Ribosomal RNA small subunit methyltransferase H 2 (A9KM86; by sequence model); rsmH1, Ribosomal RNA small subunit methyltransferase H 1 (A9KS30; by sequence model)
- Lachnospira eligens (strain ATCC 27750 / DSM 3376 / VPI C15-48 / C15-B4) (Eubacterium eligens): rsmH, Ribosomal RNA small subunit methyltransferase H (C4Z530; by sequence model)
- Lacticaseibacillus casei (strain BL23) (Lactobacillus casei): rsmH, Ribosomal RNA small subunit methyltransferase H (B3WDX7; by sequence model)
- Lacticaseibacillus paracasei (strain ATCC 334 / BCRC 17002 / CCUG 31169 / CIP 107868 / KCTC 3260 / NRRL B-441) (Lactobacillus paracasei): rsmH, Ribosomal RNA small subunit methyltransferase H (Q039S2; by sequence model)
- Lactiplantibacillus plantarum (strain ATCC BAA-793 / NCIMB 8826 / WCFS1) (Lactobacillus plantarum): rsmH, Ribosomal RNA small subunit methyltransferase H (Q88V76; by sequence model)
- Lactobacillus acidophilus (strain ATCC 700396 / NCK56 / N2 / NCFM): rsmH, Ribosomal RNA small subunit methyltransferase H (Q5FKV7; by sequence model)
- Lactobacillus delbrueckii subsp. bulgaricus (strain ATCC 11842 / DSM 20081 / BCRC 10696 / JCM 1002 / NBRC 13953 / NCIMB 11778 / NCTC 12712 / WDCM 00102 / Lb 14): rsmH, Ribosomal RNA small subunit methyltransferase H (Q1GAU0; by sequence model)
- Lactobacillus delbrueckii subsp. bulgaricus (strain ATCC BAA-365 / Lb-18): rsmH, Ribosomal RNA small subunit methyltransferase H (Q04B77; by sequence model)
- Lactobacillus gasseri (strain ATCC 33323 / DSM 20243 / BCRC 14619 / CIP 102991 / JCM 1131 / KCTC 3163 / NCIMB 11718 / NCTC 13722 / AM63): rsmH, Ribosomal RNA small subunit methyltransferase H (Q042P4; by sequence model)
- Lactobacillus helveticus (strain DPC 4571): rsmH, Ribosomal RNA small subunit methyltransferase H (A8YUN6; by sequence model)
- Lactobacillus johnsonii (strain CNCM I-12250 / La1 / NCC 533): rsmH, Ribosomal RNA small subunit methyltransferase H (P62471; by sequence model)
- Lactococcus lactis subsp. cremoris (strain MG1363): rsmH, Ribosomal RNA small subunit methyltransferase H (A2RLT4; by sequence model)
- Lactococcus lactis subsp. cremoris (strain SK11): rsmH, Ribosomal RNA small subunit methyltransferase H (Q02ZY9; by sequence model)
- Lactococcus lactis subsp. lactis (strain IL1403) (Streptococcus lactis): rsmH, Ribosomal RNA small subunit methyltransferase H (Q9CH73; by sequence model)
- Laribacter hongkongensis (strain HLHK9): rsmH, Ribosomal RNA small subunit methyltransferase H (C1D5M5; by sequence model)
- Latilactobacillus sakei subsp. sakei (strain 23K) (Lactobacillus sakei subsp. sakei): rsmH, Ribosomal RNA small subunit methyltransferase H (Q38XN3; by sequence model)
- Lawsonia intracellularis (strain PHE/MN1-00): rsmH, Ribosomal RNA small subunit methyltransferase H (Q1MPC6; by sequence model)
- Legionella pneumophila (strain Corby): rsmH, Ribosomal RNA small subunit methyltransferase H (A5IFZ9; by sequence model)
- Legionella pneumophila (strain Lens): rsmH, Ribosomal RNA small subunit methyltransferase H (Q5WXZ4; by sequence model)
- Legionella pneumophila (strain Paris): rsmH, Ribosomal RNA small subunit methyltransferase H (Q5X6J0; by sequence model)
- Legionella pneumophila subsp. pneumophila (strain Philadelphia 1 / ATCC 33152 / DSM 7513): rsmH, Ribosomal RNA small subunit methyltransferase H (Q5ZX19; by sequence model)
- Leifsonia xyli subsp. xyli (strain CTCB07): rsmH, Ribosomal RNA small subunit methyltransferase H (Q6AE56; by sequence model)
- Leptospira biflexa serovar Patoc (strain Patoc 1 / ATCC 23582 / Paris): rsmH, Ribosomal RNA small subunit methyltransferase H (B0SRS3; by sequence model)
- Leptospira biflexa serovar Patoc (strain Patoc 1 / Ames): rsmH, Ribosomal RNA small subunit methyltransferase H (B0S989; by sequence model)
- Leptospira borgpetersenii serovar Hardjo-bovis (strain JB197): rsmH, Ribosomal RNA small subunit methyltransferase H (Q04V89; by sequence model)
- Leptospira borgpetersenii serovar Hardjo-bovis (strain L550): rsmH, Ribosomal RNA small subunit methyltransferase H (Q04Y87; by sequence model)
- Leptospira interrogans serogroup Icterohaemorrhagiae serovar Lai (strain 56601): rsmH, Ribosomal RNA small subunit methyltransferase H (Q8F4J6; by sequence model)
- Leptospira interrogans serogroup Icterohaemorrhagiae serovar copenhageni (strain Fiocruz L1-130): rsmH, Ribosomal RNA small subunit methyltransferase H (P62472; by sequence model)
- Leptothrix cholodnii (strain ATCC 51168 / LMG 8142 / SP-6) (Leptothrix discophora (strain SP-6)): rsmH, Ribosomal RNA small subunit methyltransferase H (B1XY20; by sequence model)
- Leuconostoc citreum (strain KM20): rsmH, Ribosomal RNA small subunit methyltransferase H (B1MXV5; by sequence model)
- Leuconostoc mesenteroides subsp. mesenteroides (strain ATCC 8293 / DSM 20343 / BCRC 11652 / CCM 1803 / JCM 6124 / NCDO 523 / NBRC 100496 / NCIMB 8023 / NCTC 12954 / NRRL B-1118 / 37Y): rsmH, Ribosomal RNA small subunit methyltransferase H (Q03W30; by sequence model)
- Levilactobacillus brevis (strain ATCC 367 / BCRC 12310 / CIP 105137 / JCM 1170 / LMG 11437 / NCIMB 947 / NCTC 947) (Lactobacillus brevis): rsmH, Ribosomal RNA small subunit methyltransferase H (Q03QH0; by sequence model)
- Ligilactobacillus salivarius (strain UCC118) (Lactobacillus salivarius): rsmH, Ribosomal RNA small subunit methyltransferase H (Q1WT95; by sequence model)
- Limosilactobacillus fermentum (strain NBRC 3956 / LMG 18251) (Lactobacillus fermentum): rsmH, Ribosomal RNA small subunit methyltransferase H (B2GB73; by sequence model)
- Limosilactobacillus reuteri (strain DSM 20016) (Lactobacillus reuteri): rsmH, Ribosomal RNA small subunit methyltransferase H (A5VJ28; by sequence model)
- Limosilactobacillus reuteri subsp. reuteri (strain JCM 1112) (Lactobacillus reuteri): rsmH, Ribosomal RNA small subunit methyltransferase H (B2G6K1; by sequence model)
- Listeria innocua serovar 6a (strain ATCC BAA-680 / CLIP 11262): rsmH, Ribosomal RNA small subunit methyltransferase H (Q929X6; by sequence model)
